Mechanistic Scheme for the Formation of a Deprotonated Intermediate (IM) Along the Reaction Pathway of Substrate 12h
Enantioselective Synthesis of Complex Carbocycles by C–H Insertion of Aryl/Aryl Carbenes. Jose M. Ruiz, et al. ACS Catal. 2025 Sep 19;15(18). PMC13076009, S1

Mechanistic Scheme for the Formation of a Deprotonated Intermediate (IM) Along the Reaction Pathway of Substrate 12h. The Computed Relative Free Energies (in kcal/mol) for Each Stationary Point are Labeled
